Arginine and proline metabolism in an organism that the file does not name
Subsystem of OptFlux repository model iRsp1095, a genome-scale metabolic model of an organism that the file does not name. It holds 29 reactions.

reaction | equation | compartment | EC | gene rule | PMID
gamma-glutamyl phosphate reductase | L-Glutamate5-semialdehyde + Orthophosphate + NADP <=> L-Glutamyl5-phosphate + H + NADPH | cytosol | - | - | -
hypothetical protein/gamma-glutamylputrescine oxidase | H2O + Oxygen + gamma-L-Glutamylputrescine => NH3 + H2O2 + gamma-Glutamyl-gamma-aminobutyraldehyde | cytosol | - | - | -
gamma-glutamyl-gamma-aminobutyraldehyde dehydrogenase | H2O + NAD + gamma-Glutamyl-gamma-aminobutyraldehyde <=> 2 H + NADH + gamma-Glutamyl-gamma-aminobutyrate | cytosol | - | - | -
RXN1099 | H2O + gamma-Glutamyl-gamma-aminobutyrate => 4-Aminobutanoate + L-Glutamate | cytosol | - | - | -
gamma-glutamyl kinase | ATP + L-Glutamate => L-Glutamyl5-phosphate + ADP | cytosol | - | - | -
acetylornithine transaminase | N-Succinyl-LL-2,6-diaminoheptanedioate + 2-Oxoglutarate <=> N-Succinyl-2-L-amino-6-oxoheptanedioate + L-Glutamate | cytosol | - | - | -
bifunctional ornithine acetyltransferase/N-acetylglutamate synthase protein | N-Acetylornithine + L-Glutamate <=> L-Ornithine + N-Acetyl-L-glutamate | cytosol | - | - | -
ornithine cyclodeaminase | L-Ornithine <=> NH3 + L-Proline | cytosol | - | - | -
putative proline racemase | L-Proline <=> D-Proline | cytosol | - | - | -
pyrroline-5-carboxylate reductase | NAD + L-Proline <=> 2 H + NADH + (S)-1-Pyrroline-5-carboxylate | cytosol | - | - | -
arginase | L-Arginine + H2O <=> L-Ornithine + Urea | cytosol | - | - | -
putative ornithine decarboxylase | L-Ornithine + H => Putrescine + CO2 | cytosol | - | - | -
agmatinase | H2O + Agmatine <=> Urea + Putrescine | cytosol | - | - | -
urease | 2 H + H2O + Urea => 2 NH3 + CO2 | cytosol | - | - | -
RXN1343 | H + L-Aspartate4-semialdehyde + NADPH + Putrescine <=> H2O + Carboxyspermidine + NADP | cytosol | - | - | -
putative carboxynorspermidine decarboxylase protein | H + Carboxyspermidine => Spermidine + CO2 | cytosol | - | - | -
ornithine carbamoyltransferase | L-Ornithine + Carbamoylphosphate => L-Citrulline + H + Orthophosphate | cytosol | - | - | -
argininosuccinate synthase | L-Citrulline + ATP + L-Aspartate <=> Diphosphate + H + AMP + N-(L-Arginino)succinate | cytosol | - | - | -
argininosuccinate lyase | N-(L-Arginino)succinate <=> L-Arginine + Fumarate | cytosol | - | - | -
L-arginine carboxy-lyase (agmatine-forming) | L-Arginine + H => Agmatine + CO2 | cytosol | - | - | -
acetylornithine deacetylase | N-Acetyl-L-citrulline + H2O <=> L-Citrulline + Acetate | cytosol | - | - | -
acetylornithine deacetylase | N-Acetylornithine + H2O <=> L-Ornithine + Acetate | cytosol | - | - | -
acetylglutamate kinase | N-Acetyl-L-glutamate + ATP => N-Acetyl-L-glutamate5-phosphate + ADP | cytosol | - | - | -
N-acetyl-gamma-glutamyl-phosphate reductase | Orthophosphate + N-Acetyl-L-glutamate5-semialdehyde + NADP <=> N-Acetyl-L-glutamate5-phosphate + H + NADPH | cytosol | - | - | -
bifunctional ornithine acetyltransferase/N-acetylglutamate synthase protein | L-Glutamate + Acetyl-CoA => H + N-Acetyl-L-glutamate + CoA | cytosol | - | - | -
acetylornithine transaminase | 2-Oxoglutarate + N-Acetylornithine <=> L-Glutamate + N-Acetyl-L-glutamate5-semialdehyde | cytosol | - | - | -
pyrroline-5-carboxylate reductase | NAD + trans-4-Hydroxy-L-proline <=> 2 H + NADH + L-1-Pyrroline-3-hydroxy-5-carboxylate | cytosol | - | - | -
RXN1356 | L-Glutamate5-semialdehyde => H + H2O + (S)-1-Pyrroline-5-carboxylate | cytosol | - | - | -
RXN1355 | L-4-Hydroxyglutamatesemialdehyde => H + H2O + L-1-Pyrroline-3-hydroxy-5-carboxylate | cytosol | - | - | -